Target: prolyl endopeptidase like
Class: enzyme
Family: S9: Prolyl oligopeptidase
Genes: human PREPL; mouse Prepl; rat Prepl

Ligands:
- compound 8 [PMID: 21692504] (inhibitor, inhibition; pIC50 5.2; mouse; PMID 21692504)